# phoD to tatCD operon

Organism: Bacillus subtilis 168
Source: SubtiWiki

Genes in order:
1. phoD (BSU_02620): phosphodiesterase/alkaline phosphatase
2. tatAD (BSU_02630): component of the twin-arginine translocation pathway
3. tatCD (BSU_02640): component of the twin-arginine translocation pathway

Activated by: phoP
Sigma factor: sigA
